# BirA regulon

Organism: Listeria seeligeri serovar 1/2b str. SLCC3954
Source: RegPrecise 3
Regulator type: Transcription factor
Regulation mode: repressor
Size: 1 genes in 1 operons
Method: comparative genomics reconstruction; positions are relative to the first gene's start codon

Regulated operons:
- bioY. Site: ATGTTAAC-(15)-GTTTACAT at -48 (score 9.3). Genes: bioY (lse_0508): Substrate-specific component BioY of biotin ECF transporter.

Biological process: Biotin biosynthesis
Effector: Biotin
Regulator family: BirA
Regulator locus tag: lse_1890
Regulog: BirA - Listeriaceae
